MNXR196722: RXN-13384.c

Reaction: mithramycin DK + CO2 = premithramycin B lactone + H2O
Mass and charge balanced.
Compounds:
- mithramycin DK (MNXM12270; chebi:81906), C52H74O24, charge 0, SMILES CO[C@H](C(=O)[C@@H](O)C(C)=O)[C@@H]1CC2=CC3=CC(O[C@H]4C[C@@H](O[C@H]5C[C@@H](O)[C@H](O)[C@@H](C)O5)[C@H](O)[C@@H](C)O4)=C(C)C(O)=C3C(O)=C2C(=O)[C@H]1O[C@H]1C[C@@H](O[C@H]2C[C@@H](O[C@H]3C[C@](C)(O)[C@H](O)[C@@H](C)O3)[C@@H](O)[C@@H](C)O2)[C@H](O)[C@@H](C)O1
- CO2 (MNXM13; chebi:16526), CO2, charge 0, SMILES O=C=O
- premithramycin B lactone (MNXM1372608; seedM:cpd24312), C53H72O25, charge 0, SMILES CO[C@@H]1C(O)=C(C(C)=O)OC(=O)[C@@]2(O[C@H]3C[C@@H](O[C@H]4C[C@@H](O[C@H]5C[C@](C)(O)[C@H](O)[C@@H](C)O5)[C@@H](O)[C@@H](C)O4)[C@@H](O)[C@@H](C)O3)C(=O)C3=C(C=C4C=C(O[C@H]5C[C@@H](O[C@H]6C[C@@H](O)[C@H](O)[C@@H](C)O6)[C@H](O)[C@@H](C)O5)C(C)=C(O)C4=C3O)C[C@@H]12
- H2O (WATER; mnx:WATER), H2O, charge 0, SMILES [H]O[H]

The same reaction in each source database:
- ModelSEED rxn23633 (RXN-13384.c): H2O + premithramycin B lactone = CO2 + Mithramycin DK
